Curated chemical-gene interactions, Comparative Toxicogenomics Database
Organism: Daphnia magna

The compound results in increased expression of mRNA:
- SOD2 (PMID 24463312)

Compound: cyanoginosin LR (MeSH C057862)
